OptFlux repository model AraGEM: AMP transporter
Organism: Arabidopsis thaliana
2 reactions.

1. TCM13
   AMP_c [cytosol] ⇌ AMP_m [mitochondrion]

2. TCX9
   AMP_c [cytosol] ⇌ AMP_x [peroxisome]